Amitrole (part 1 of 2)
Rattus norvegicus, Comparative Toxicogenomics Database, MeSH D000640

Amitrole results in decreased expression of mRNA:
- Aamdc, Aatk, Abca8, Abca8a, Abcc8, Abcd2, Abcg3, Abcg3l1, Abcg3l2, Abcg4, Abcg5, Abhd5, Abi3bp, Ablim2, Abtb1, Acaca, Acad11, Acbd4, Acbd5, Ackr4, Acoxl, Acsm3, Acvr1c, Adam1a, Adam22, Adam33, Adam34l, Adam4, Adamts18, Adamts2, Adamtsl4, Adamtsl5, Coq8a, Adck5, Adcy7, Adh1c, Adh6a, Adhfe1, Adnp, Afmid, Ager, Agpat2, Agt, Aifm2, Aig1, Akap1, Akap10, Akap11, Akap17a, Akap17b, Akap5, Akap7, Akap8l, Akr1c19, Akr1c8, Akr1e2, Aldh1a3, Aldh3a1, Aldh4a1, Aldob, Alk, Alkbh1, Alkbh4, Alkbh7, Alpk1, Als2, Amh, Amn1, Amotl2, Angptl6, Ankmy2, Ankra2, Ankrd10, Ankrd16, Ankrd27, Ankrd34a, Ankrd34b, Ankrd37, Ankrd42, Anks1a, Anks3, Antxr1, Aoc3, Ap5b1, Apbb1, Apbb3, Apip, Aplp1, Apoe, Apom, Ar, Arap2, Arfgap2, Arhgap1, Arhgap10, Arhgap32, Arhgap36, Arhgef11, Arhgef12, Arhgef18, Arhgef38, Arid4a, Arid4b, Arih2, Ark2c, Arl13b, Arl4d, Armc10, Armc8, Armcx2, Arr3, Arrdc1, Arrdc3, Asb1, Asb13, Asb15, Asb5, Asphd1, Asxl1, Atf4, Atf5, Atf7ip, Atg14, Atg16l2, Atn1, Atp13a2, Atp2c1, Atp6v0e2, Atrip, Atxn1l, Atxn2l, Aurkc, Avil, Axl, B3galt1, B3galt2, B3gat1, Barx2, Baz2b, Bbs10, Bbs2, Bbs4, Bbs5, Bbs9, Bcdin3d, Bckdha, Bcl11b, Bcl2, Bcorl1, Bend5 (PMID 30047161)
- Best2, Bhlhe22, Bhmt, Bicd1, Bles03, Blzf1, Bmp4, Bmp5, Bnip3l, Bola1, Bphl, Bpifb2, Brd2, Brpf1, Bsn, Btbd2, Btf3, Btg1, C1qtnf1, C1qtnf4, C4bpb, C5, Cables1, Cacnb1, Cacnb4, Cacng2, Cadm1, Cage1, Calca, Calml4, Capn1, Capn13, Capns2, Ca11, Ca14, Ca5a, Carf, Dnai7, Casc3, Golm2, Cbfa2t2, Cbfa2t3, Cbx7, Cby3, Cc2d2a, Ccdc112, Ccdc125, Ccdc136, Ccdc141, Ccdc142, Ccdc17, Ccdc170, Ccdc171, Cfap210, Ccdc181, Ccdc28a, Ccdc30, Ccdc62, Ccdc71l, Ccl24, Ccl25, Ccl27, Ccng2, Ccni, Ccnl1, Ccnt2, Ccr6, Ccr9, Ccsap, Scart1, Cd2ap, Cd44, Cd47, Cd9, Cdc14b, Cdh24, Cdh4, Cdip1, Cdkl1, Cdkn2aip, Cdx1, Cdyl2, Ceacam20, Ceacam9, Celf2, Celf4, Celf5, Cenpv, Cep19, Cep290, Cep95, Cers6, Ces1a, Cfap100, Cfc1, Chat, Chd2, Chd8, Chdh, Chek2, Chgb, Chi3l1, Chkb, Chmp4b, Cib2, Cidea, Cirsr, Cish, Cited1, Cited2, Ciz1, Clasrp, Clca2, Clcf1, Cldn1, Clec12b, Clk1, Clk2, Clk3, Clk4, Clock, Cmtm5, Cngb1, Cnksr1, Cnst, Cntn3, Cntrl, Coch, Col1a1, Col4a3, Col4a5, Col7a1, Col9a2, Cops7b, Coro6, Coro7, Cox11, Cp, Cpap, Cpe, Cpeb1, Cpeb4, Cped1, Cplx2, Cpne9, Cpsf4, Cpvl, Cpz, Crabp1, Crbn (PMID 30047161)
- Crcp, Crebrf, Crisp1, Crtap, Crxos1, Csn1s2b, Csnk2a2, Csrnp3, Cst3, Cst6, Ctbp2, Ctf1, Ctnnal1, Ctu1, Ctxn3, Cul9, Cx3cr1, Cxadrl1, Cxcl14, Cxcl2, Cxcl3, Cyb5r2, Cym, Cyp1b1, Cyp2ab1, Cyp2b2, Cyp2c23, Cyp2c6, Cyp2j3, Cyp2r1, Cyp4b1, Cyp4f18, Cytip, Dalrd3, Dapk1, Dapl1, Dazl, Dbp, Dcaf4, Dclk1, Dclk2, Dclre1c, Dcn, Dcst2, Dcun1d4, Dcx, Ddhd2, Ddx17, Ddx20, Ddx47, Ddx5, Dear, Def8, Defb1, Defb51, Dennd6a, Dffb, Dgat2, Dhrsx, Dhx34, Dhx58, Dlg3, Dlk1, Dll3, Dmrtc1a, Dmtn, Dmxl2, Dnaaf1, Dnah10, Dnah11, Dnajb13, Dnajc28, Dnajc4, Dnd1, Dner, Dock7, Dpep1, Dpf2, Dppa3l1, Dpyd, Dpysl2, Dpysl4, Dqx1, Drgx, Drosha, Dscam, Dstyk, Dtwd1, Dtx1, Dtx3, Dydc2, Dync2h1, Dzank1, E2f8, Ech1, Echdc2, Edar, Edc4, Eef1a1, Eef2, Eef2k, Efemp1, Efnb3, Egfl6, Egfr, Egln1, Ehbp1, Ehmt2, Eid3, Eif1, Eif2s3, Eif4a2, Elavl2, Elavl3, Elavl4, Elf1, Elk4, Ell, Elovl7, Emc1, Eml4, Eml5, Emx2, Enkd1, Eno2, Enpp2, Enpp5, Ep300, Epb41l4a, Epc2, Epha4, Ephx2, Epm2aip1, Epn1, Eppin, Eps8l1, Eps8l2, Erc2, Ercc6l2, Ereg, Etaa1, Etl4, Evpl, Exoc6b, Extl1, Extl3, Ezh1, Fa2h, Fah, Fam110b (PMID 30047161)
- Fam117b, Fam124a, Fam13b, Fam151b, Nalf1, Fam161a, Fam161b, Fam184a, Tasor, Atosa, Fam227a, Fam227b, Shld2, Fam3a, Ripor2, Dipk1b, Fam8a1, Fance, Fancl, Farp2, Fasn, Fastkd3, Fbxl20, Fbxl22, Fbxl4, Fbxo27, Fbxo44, Fbxo46, Fcgbpl1, Ferd3l, Fez1, Ffar2, Ffar4, Fgf12, Fggy, Fhdc1, Fiz1, Fktn, Flrt3, Fmo1, Fmo2, Fmod, Fn3k, Fnbp1l, Fnbp4, Foxa2, Foxb1, Foxc1, Foxj2, Foxn3, Foxp1, Frem2, Frmd1, Frrs1l, Frs2, Fry, Fryl, Fstl4, Fut1, Fuz, C1h19orf48, Fxyd3, Fxyd7, Fyttd1, Gabarapl1, Gabarapl2, Gabbr2, Gabrb1, Gad1, Gadd45a, Galr1, Galt, Gap43, Garin5a, Gas2, Drc4, Castor1, Gbe1, Gcgr, Gch1, Gckr, Gdap1, Gdap1l1, Gdf10, Gemin2, Gfra1, Gfra4, Ghr, Ghrh, Gimap7, Gimap9, Gldn, Gli4, Glipr1l2, Glra2, Gmeb2, Gna14, Golph3l, Gopc, Gpatch8, Gpbp1, Gpbp1l1, Gpc3, Gpc4, Gpr146, Gpr19, Gpr62, Gprasp1, Gprasp2, Gramd1c, Gramd2a, Grem2, Grin3a, Grip1, Grk4, Grk5, Gse1, Gstm2, Gstm5, Gstm7, Qtman, Gtf2ird2, Gtf3c1, Gtpbp6, Gtsf1, H1f0, H2bc27, Hadh, Hapln3, Hapln4, Harbi1, Hdac10, Hdac11, Hdac5, Herc1, Herc4, Hes6, Hgfac, Hic2, Hinfp, Hipk4, Hist3h2ba, Hmga1, Homer1, Hoxa9, Hoxb7, Hpcal1, Hps4, Hr, Plaat1 (PMID 30047161)
- Hrh4, Hs3st3a1, Hs3st6, Hsd17b1, Hspb7, Htatsf1, Htr2b, Htr3a, Htr5b, Hycc2, Iah1, Idnk, Iffo1, Ifnar2, Ift122, Ift46, Ift70b, Igf1r, Igf2, Igflr1, Iglon5, Il11ra1, Il15, Il18r1, Il1r2, Il4r, Il5, Ildr1, Impact, Ina, Ing4, Inha, Ino80b, Inpp5k, Ins1, Insm2, Invs, Ip6k2, Ipcef1, Iqcb1, Irak2, Irf3, Irs4, Irx2, Irx5, Isl1, Itga2b, Itgb5, Itgb8, Itm2a, Jade1, Jag1, Jak2, Jmjd6, Jph1, Jph3, Jrkl, Kank2, Kansl1, Kbtbd3, Kbtbd4, Kcna1, Kcnab1, Kcnb1, Kcnc3, Kcnd2, Kcne2, Kcng3, Kcnh1, Kcnh7, Kcnj1, Kcnj3, Kcnj9, Kcnk12, Kcnk3, Kcnmb2, Kctd14, Kctd4, Kdm3a, Kdm4a, Kdm5b, Kdm6b, Khdc1b, Khk, Kidins220, Kifc2, Kin, Klf1, Klf13, Klf14, Klf9, Klhdc8a, Klhdc8b, Klhdc9, Klhl14, Klhl22, Klhl24, Klhl26, Klhl32, Klra1, Kmt2a, Kmt2c, Kmt2e, Krabd3, Krt2, Krt24, Krt25, Krt7, Ky, L3hypdh, L3mbtl3, Lama3, Lamb2, Lcat, Lcn12, Ldb1, Lenep, Leng1, Leng8, Letmd1, Lhfpl5, Lhx2, Lifr, Lime1, Lims2, Lin28a, Lipg, Lmnb1, Lnpep, Lnx1, Lonrf2, Lpar2, Adgrl3, Lpin3, Lrif1, Lrp1, Lrp11, Lrp2, Lrp3, Lrrc34, Lrrc45, Lrrc51, Lrrc61, Lrrk1, Lrrn4cl, Lrrtm4, Ltbp1, Ltbp4, Ltn1, Luc7l2 (PMID 30047161)
- Luc7l3, Ly49s7, Lypd3, Lypd6, Maf1, Magix, Man2a2, Map1lc3b, Map3k12, Map3k13, Map3k2, Map6, Mapk1ip1, Masp1, Mau2, Max, Mbd1, Mbd4, Mbd6, Mbip, Mbnl1, Mbnl2, Mboat2, Mbtd1, Mchr1, Mcmdc2, Mecp2, Med12, Med13, Med31, Mepce, Metap1, Eef1akmt2, Mettl17, Mettl25, Mettl3, Mettl8, Mettl9, Mex3a, Mfap2, Mfhas1, Mga, Mib2, Mical2, Mier2, Mier3, Mios, Mipol1, Mixl1, Mks1, Mllt6, Mlxipl, Mme, Mmp27, Mon1b, Morn1, Morn4, Mppe1, Mpzl2, Mrgprb4, Mro, Mroh7, Mrpl10, Mrpl9, Ms4a10, Msantd2, Msl2, Msl3l2, Mss51, Mt2, Mta1, Mthfr, Mtif2, Mtmr11, Mtss1, Mturn, Mtus2, Muc1, Mup4, Mup5, Mx1, Mx2, Mycl, Mycn, Mynn, Myo3b, Mysm1, Mzf1, Naaladl2, Nacc2, Nadk2, Nagpa, Nap1l3, Nap1l5, Narf, Nat14, Nat8b, Nbeal1, Nbl1, Nbr1, Ncam1, Ncor1, Ndn, Ndnf, Ndrg4, Ndufab1, Nebl, Nedd4, Nedd4l, Nek5, Nek8, Nepn, Neu3, Neurod1, Neurod2, Neurog2, Nfat5, Nfatc3, Nfe2l3, Nfkbil1, Nfrkb, Ngdn, Ngfr, Ngrn, Nhej1, Nicn1, Nid2, Nipal4, Nipbl, Nipsnap1, Nkain3, Nkd2, Nkx2-6, Nlrx1, Nme7, Nmral1, Nmu, Nob1, Noxa1, Npff, Nphs1, Npr2, Nprl2, Nr0b2, Nr1d2, Nr2c1, Nr4a3, Nrbf2, Nrf1, Nrg1 (PMID 30047161)
- Nrxn1, Nsun7, Nt5m, Ntrk1, Ntrk2, Nub1, NUDT10, Nudt12, Nudt15, Nudt16, Nudt2, Nudt6, Nxf1, Oas1b, Obp3, Ocrl, Ogfr, Ogt, Omd, Onecut1, Onecut2, Ooep, Opn4, Orc2, Osbpl6, Otos, Otud7b, Otx2, P2rx3, P2ry1, P4htm, Pabpc4l, Pacsin3, Padi4, Paip2, Pam, Pamr1, Paqr6, Parm1, Parp11, Parp6, Parp8, Pax3, Pbx2, Pcdh7, Pcdhac2, Pcdhb21, Pcdhga7, Pced1a, Pcgf1, Pck1, Pcm1, Pcnx4, Pcolce2, Pcsk1, Pcsk1n, Pcsk2, Pcyox1l, Pde12, Pde7a, Pdlim2, Pdrg1, Pdzd2, Pdzrn3, Pebp4, Pex19, Pfdn5, Pfkfb2, Phc1, Phf1, Phf11b, Phf12, Phf14, Phf7, Phkb, Phlda2, Phldb3, Phyhip, Pi4kb, Pias1, Pid1, Pigl, Pigv, Pigx, Pik3ca, Pik3ip1, Pik3r1, Pim1, Pink1, Pipox, Pkhd1l1, Pkn1, Pkp2, Pkp4, Pla2g10, Plaat3, Plag1, Plau, Plcb4, Plch2, Plcl2, Plcxd3, Pld3, Plekha4, Plekha7, Plekhb1, Plekhn1, Pln, Plod2, Pm20d2, Pnn, Pnpla7, Pnpla8, Pnrc1, Podxl2, Polr3gl, Polrmt, Pomgnt2, Pon3, Por, Porcn, Pot1b, Pou6f1, Ppfibp2, Ppip5k2, Ppm1f, Ppm1j, Ppm1k, Ppp1r12b, Ppp1r14c, Ppp1r3c, Ppp1r9a, Ppp3ca, Ppp4r2, Prdm10, Prdm2, Prdm4, Prdm5, Prf1, Prkab2, Prkacb, Prkd2, Prkra, Prkrip1, Prl8a7, Prl8a9, Prlr, Prm1, Prob1, Proca1 (PMID 30047161)
- Prodh1, Prp2, Prp2l1, Prr14, Prr14l, Prr22, Prrt1, Prss30, Prss41, Prss47, Prune1, Prune2, Ptbp2, Ptprn, Ptprn2, Ptprq, Ptprr, Ptpru, Pttg1ip, Pum1, Pura, Purg, Pwwp2a, Pwwp2b, Pxmp2, Qser1, Qsox1, R3hcc1l, R3hdm2, R3hdm4, Rab11fip2, Rab3b, Rab40b, Rab9a, Rabgap1l, Rad50, Rad52, Rad9b, Raet1l, Rai1, Ralbp1, Ralgapa1, Rapgef3, Rapgef6, Rarb, Rarres2, Rassf2, Raver2, Rb1cc1, Rbbp9, Rbl2, Rbm15, Rbm20, Rbm39, Rbpj, Rbpjl, Rd3, Reep1, Rep15, Resp18, Ret, Rev3l, Rftn2, Rfx5, Rfx7, Rgma, Rgs11, Rgs9, Rgs9bp, Rhbdl1, Rhobtb2, Rhof, Rhoh, Rictor, Rimbp2, Rims2, Rin2, Ripk4, Rmnd1, Rnf113a2, Rnf125, Rnf138, Rnf14, Rnf31, Rnf8, Rnpep, Rp9, Rph3al, Rpl34, Rpp25l, Rprd1a, Rprm, Rps13, Rps23, Rps25, Rps28, Rps6kb2, Rras2, Rrp7a, Rspo1, Rspo3, Rsrc2, RT1-M4, Rtn1, Rtn4r, Rtp3, Rundc3a, Runx1t1, Rwdd3, Rxfp3, Rxra, S100a1, Safb, Safb2, Sag, Sall1, Sall2, Samd15, Sap25, Satb1, Scaf8, Scai, Scaper, Scara5, Scd, Scd4, Scg2, Scg3, Scg5, Scgn, Scnn1g, Scrt1, Scx, Sec14l3, Sec16b, Sec31a, Selenbp1, Sema4b, Sema4f, Sema5a, Senp6, Senp7, Senp8, Serinc1, Serpinb6a, Serpinb6b, Serpinb9, Serpinf1, Serpini1, Sert1 (PMID 30047161)
- Sesn2, Setdb1, Sez6, Sez6l2, Sftpd, Sfxn2, Sgcb, Rskr, Sgsm1, Sgtb, Sh2b1, Sh2d5, Sh3yl1, Shd, Shisa7, Shmt1, Siah1, Siglec1, Sipa1l3, Sirpb2, Sirt2, Sirt3, Sirt4, Six4, Skap1, Slain1, Slbp, Slc10a1, Slc12a1, Slc12a5, Slc12a6, Slc16a3, Slc17a5, Slc18a1, Slc18a2, Slc1a3, Slc22a23, Slc24a2, Slc24a3, Slc25a14, Slc25a23, Slc25a36, Slc25a36l1, Slc25a38, Slc27a2, Slc2a3, Slc35a4, Slc35a5, Slc35f2, Slc35g3, Slc38a5, Slc38a6, Slc39a14, Slc44a3, Slc4a4, Slc5a2, Slc6a16, Slc6a17, Slc6a9, Slc7a12, Slc7a13, Slc7a14, Slc7a3, Slc8a1, Slc9a5, Slco5a1, Slco6d1, Slit2, Slitrk3, Slpi-ps1, Slx1b, Smad2, Smad9, Smarca1, Smarca2, Smco3, Ppp4r3b, Smg6, Smim3, Snap25, Snapc4, Snrpn, Snta1, Sntb1, Snurf, Snx16, Snx24, Snx27, Snx33, Sobp, Socs2, Mtcl1, Sox4, Sp1, Sp2, Sp4, Spag1, Spag11b, Spag6, Spata20, Spata6, Spata7, Spdya, Sphkap, Spink14, Spink6, Spock2, Spon1, Spopl, Spry2, Sptbn1, Sptbn4, Srd5a2, Srek1, Srrm2, Ssbp2, Ssbp4, Ssh1, Ssh3, Sstr2, Sstr4, St18, St8sia3, Stag1, Stambp, Stat5a, Stfa2l3, Stmn3, Stox2, Stra6, Sts, Stxbp3, Stxbp6, Styxl1, Sugt1, Sult1a1, Sult5a1, Sun1, Sun2, Supt5h, Surf1, Surf2, Swt1, Sycp2, Syndig1l, Synrg, Syp, Syt17, Syt4, Szt2 (PMID 30047161)
- Tbxt, Tab1, Taf1d, Tango2, Tapt1, Tas2r120, Tas2r129, Tasp1, Tatdn3, Tbc1d17, Tbc1d2, Tbx3, Tbx6, Tcea3, Tceal1, Tcp11l2, Dynlt2b, Tdh, Tekt2, Tesc, Tet1, Tet2, Tet3, Tex10, Tex9, Tfap2a, Tfap2b, Tfap4, Tfcp2, Tfdp2, Tff1, Tfpt, Tg, Tgds, Tgfb2, Tgfbi, Thap3, Thnsl2, Thra, Thrsp, Thumpd2, Tia1, Timd2, Timeless, Tlcd3b, Tlr12, Tm2d1, Tm4sf4, Tmc5, Slc9d1, Tmeff2, Tmem116, Tmem132c, Tmem161a, Tmem163, Tmem164, Tmem169, Tmem17, Tmem174, Tmem178b, Tmem179, Tmem216, Tmem229a, Tmem260, Tmem39b, Tmem45b, Tmem47, Tmem59l, Tmem80, Tmem86b, Tmem87a, Tmprss11e, Tmt1a, Tnfrsf25, Tnfsf12, Tnr, Tnrc6b, Tns4, Tnxa-ps1, Top1, Tor1aip1, Tp53inp1, Tp73, Tpst1, Traf6, Tram1, Tram1l1, Trh, Trib1, Trim34, Trim35, Trim39, Trim41, Trmt1, Trmt10c, Tyw2, Trmt13, Trmt44, Trnt1, Trpc1, Trpm3, Trpm6, Trpm7, Trpv5, Tsc22d2, Tsc22d3, Tsnaxip1, Tspan1, Tspan4, Tspo, Tspyl5, Ttc12, Ttc3, Ttc33, Ttc7a, Ttf1, Ttll3, Tubg2, Txnl4b, Tysnd1, U2surp, Ube2e2, Ube2o, Ube4b, Ubn2, Ubr2, Ubxn6, Uchl1, Ucp1, Uncx, Unkl, Upf2, Usf1, Usp28, Usp29, Usp3, Usp51, Usp54, Utf1, Uvrag, Uvssa, Vamp1, Vamp4, Vamp8, Veph1, Vipr1, Vipr2, Vmo1, Vom2r16, Vom2r18 (PMID 30047161)
- Vom2r28, Vom2r41, Vom2r55, Vom2r65, Vom2r67, Vom2r68, Vom2r72, Vom2r75, Vps13a, Vps37a, Vps37d, Vwa7, Cfap43, Wdsub1, Wfikkn1, Whr1, Wif1, Wnk2, Wnt16, Wnt2, Wnt6, Wwc2, Wwox, Xcl1, Xdh, Xkr6, Xpa, Xpo4, Xpo7, Xrra1, Xylt2, Yjefn3, Ypel2, Ypel3, Ypel5, Ythdf1, Ptgr3, Zbed3, Zbed4, Zbtb10, Zbtb11, Zbtb17, Zbtb20, Zbtb37, Zbtb44, Zbtb45, Zbtb49, Zbtb8a, Zbtb9, Zc3h3, Zc3h4, Zc3h6, Zc3h7b, Zc3h8, Zc4h2, Zcchc3, Zcchc7, Zdhhc1, Zdhhc17, Zdhhc5, Zfp110, Zfp12, Zfp14, Zfp142, Zfp143, Zfp157, Zfp202, Zfp277, Zfp280c, Zfp280d, Zfp317, Zfp352, Zfp354c, Zfp37, Zfp385d, Zfp386, Zfp39, Zfp394, Zfp40, Zfp422, Zfp426, Zfp428, Zfp455, Zfp46, Zfp462, Zfp467, Zfp496, Zfp524, Zfp53, Zfp532, Zfp536, Zfp541, Zfp566, Zfp579, Zfp580, Zfp606, Zfp608, Zfp61, Zfp618, Zfp638, Zfp654, Zfp68, Zfp692, Zfp710, Zfp775, Zfp777, Zfp786, Zfp846, Zfp868, Zfp874b, Zfp879, Zfp94, Zfp949, Zfp951, Zfp958, Zfr2, Zfx, Zfyve21, Zhx1, Zhx2, Zic4, Zkscan3, Zmat1, Zmiz2, Zmym3, Zmym4, Zmym6, Znfx1, Znrf2, Zpbp2, Zscan12, Zscan2, Zscan30, Zscan4f, Zswim5 (PMID 30047161)
- Abcc3, Abcd3, Abhd13, Acot2, Acot3, Acsl3, Acsl6, Acss2, Adam19, Adamts4, Adap1, Adcy9, Adgrl3, Adipor1, Agap3, Ago1, Agpat3, Agpat5, Ahdc1, Ahnak, Ahsa2, Aif1l, Akr1c8, Alyref, Ank3, Ankrd46, Anks1b, Apod, Apol3l1, Arglu1, Arhgap39, Arhgef2, Arl2bp, Arl4c, Arpc4, Arpp21, Asic1, Aspa, Atp2b1, Atp2b2, Atp6ap1, Atpsckmt, Auts2, B3gat3, B4galt2, B4galt6, Bhlhe40, Bicral, Birc6, Brwd1, Btaf1, Btbd17, C1h15orf40, C1h19orf81, Ca6, Camk4, Cap1, Cbfb, Nfyb, Cbln4, Cbx5, Ccdc43, Ccn1, Ccnjl, Cct6a, Cd163, Cdc42ep4, Cdk13, Cdk14, Cdk17, Ceacam4, Celf3, Cemip2, Cflar, Chd7, Cirbp, Cisd2, Ckap4, Cldn11, Clec2l, Clstn1, Cltc, Clvs1, Cnp, Cnpy4, Coa5, Col11a2, Col9a3, Cpm, Cpsf6, Cpt1a, Crebbp, Csde1, Cspg5, Csrnp2, Csrp1, Cstf2t, Cul2, Cwf19l1, Cyp2u1, Dbndd2, Dcaf6, Dcaf8, Ddn, Dgcr6, Dhx36, Dixdc1, Dlgap1, Dll1, Dnajb12, Dnajb9, Dnajc13, Dnajc21, Dnmt3a, Drg1, Dst, Dtx3l, Dusp10, Dusp15, Dusp6, Dusp7, Dynll2, Dyrk1a, Dyrk2, Eef1akmt1, Eid1, Eif4a1, Elavl1, Elfn1, Elmod1, Eloa, Elovl1, Emc6, Emg1, Enc1, Ermn, Ets2, Etv1, F2r, Fam120b, Fam131b, Arb2a, Fastk, Fbxl3, Fbxo21, Fbxo31, Fendrr, Fitm2, Fndc5, Fnip1, Fscn1 (PMID 38685447)
- Fstl1, Fus, Fxyd1, Fzd6, G2e3, Gal, Gas6, Gata2, Gcnt1, Gdpd5, Gemin6, Gfap, Ggact, Ggps1, Gja1, Gjb2, Gltp, Gng12, Gng8, Golga1, Golm2, Golph3, Gpc1, Gpr37, Gpr37l1, Gpt2, Gsk3b, Gsn, Gsr, Gstt2, Gtf2h3, Hapstr1, Hist1h2bq, Hk1, Hmgb1, Hnrnpa1, Hnrnpk, Hnrnpul1, Hrk, Hs6st1, Hspb6, Hsph1, Hyou1, Ibsp, Id2, Ifngr2, Igsf3, Ing3, Inka2, Ints7, Jund, Kcnc1, Kcnk1, Kctd6, Kdelr2, Kdr, Khdrbs1, Kif13a, Klf3, Klk6, Lamp1, Larp6, Lgi3, Lin7b, Lmo2, Lpar1, Lpar4, Lpin2, Lrp12, Lrtm2, Lyzl4, Macf1, Macir, Macroh2a1, Mag, Mal, Map3k10, Map4k4, Map7, Mapk1, Mapk8ip1, Marcks, Mbp, Mccc2, Mcm4, Mdm2, Me2, Med19, Med26, Megf8, Mknk2, Mob1a, Mobp, Morf4l2, Mrc1, Mrpl51, Mtmr1, Myadm, Mylk, Myo16, N4bp1, Naa30, Naa50, Ncdn, Nck2, Ncoa4, Ncs1, Ndel1, Ndufa10, Necap1, Nectin1, Nedd9, Nek1, Nemf, Nf2, Nfasc, Nfe2l1, Nfkbia, Nfxl1, Ninj2, Nipa2, Nlk, Nos1ap, Nptx1, Nrip3, Nrn1, Nsmce3, Nt5dc3, Ntsr2, Nudt3, Nutf2, Opalin, Otub1, Padi2, Paip1, Pank1, Pank3, Panx2, Papolg, Parg, Pbx1, Pcbp2, Pcdh9, Pcyox1, Pecam1, Peli2, Phf13, Phf20l1, Pip4k2a, Plagl1 (PMID 38685447)
- Plcxd2, Plec, Plekha1, Plekha3, Plekha5, Pllp, Plp1, Plpp3, Plppr4, Plxnb3, Pnlip, Pnoc, Podxl, Pogz, Poldip2, Poldip3, Polr3f, Pot1, Pou3f3, Pphln1, Ppm1a, Ppm1h, Ppp1r14a, Ppp1r15b, Ppp1r9b, Ppp2r5c, Ppp5c, Prdm1, Prickle1, Prkaca, Prkag2, Prkcb, Pros1, Prps1l3, Prrc2c, Prrt3, Prss35, Prxl2a, Psd, Psd2, Psmb4, Psme4, Ptges3, Pthlh, Ptn, Ptp4a2, Ptp4a3, Ptpn7, Ptpro, Ptx3, Pwp1, Qng1, Qrich1, Qtrt2, Rab11fip4, Rab15, Rabl3, Ralb, Ranbp1, Rap1gap, Rap1gds1, Rapgef2, Raph1, Rasd1, Rasd2, Rasl10a, Rbbp4, Rbfox1, Rbx1, Rdx, Rfc1, Rfk, Rgs14, Rgs7bp, Rhog, Riox2, Rlbp1, Rnf111, Rnf6, Rom1, Rps6kl1, Rraga, Rrm2, Rtn3, Samd4b, Sbno1, Scn1b, Sdc4, Sde2, Secisbp2l, Sema3c, Sema4d, Sema6a, Sema6b, Septin4, Septin7, Sf3a1, Sgk1, Sh3kbp1, Shank2, Sinhcaf, Slc25a32, Slc2a12, Slc2a5, Slc30a3, Slc31a1, Slc39a1, Slc3a1, Slc43a2, Slc44a1, Slc5a7, Slco1a4, Slf2, Smarca5, Smg7, Smim7, Sncg, Snd1, Snx8, Sorl1, Sox8, Sox9, Spats2, Spidr, Srebf2, Srsf2, Srsf9, Ssr3, Steep1, Stk11, Stk4, Strn3, Stt3a, Sv2a, Sv2b, Szrd1, Tac3, Taf13, Taf9b, Tbl1xr1, Tdrp, Tes, Thoc3, Timm44, Tiprl, Tle3, Tmem165, Tmem259, Tmem265, Tmem268 (PMID 38685447)
- Tmem33, Tmem38b, Tmtc3, Tnfrsf9, Tnnc2, Tnrc6a, Tob1, Tp53inp2, Tph2, Traf3, Trim8, Trio, Trpc3, Trpv6, Tsc22d4, Tshz3, Tspan2, Tubd1, Twf1, Uap1, Uba6, Ube2d1, Ube3a, Ubl3, Ubqln2, Ucp2, Ugt1a7c, Ugt8, Usp14, Usp32, Usp42, Usp46, Usp9x, Utp18, Uxs1, Vamp2, Vcl, Vdac1, Vkorc1l1, Vsir, Vtcn1, Wasf1, Wdr1, Wdr37, Wdr83, Wnk1, Wtap, Ythdf2, Ywhag, Zbtb14, Zcrb1, Zfand3, Zfp26, Zfp263, Zfp280b, Zfp35, Zfp367, Zfp36l1, Zfp518a, Zfp644, Zfp703, Zfp746, Zfp865, Zfyve27 (PMID 38685447)
- Gjb6, Hopx, Itih3, Mog, Pvalb (PMID 34757178)

Amitrole results in increased expression of mRNA:
- Aaas, Abce1, Abhd11, Abhd16a, Abi3, Abracl, Acad9, Acadl, Acbd3, Acer3, Acly, Aco1, Acp2, Acp5, Actb, Actg1, Actg2, Actl6a, Actr1b, Actr2, Acy1, Ada, Adamts1, Adamts10, Adamts7, Adamtsl2, Adarb1, Adcy4, Ado, Adora2a, Adora2b, Adpgk, Adra1d, Adrm1, Aebp1, Afap1l2, Agfg1, Agpat5, Ahcyl2, Aida, Aif1, Ak2, Ak6, Akap14, Akirin1, Akt1, Alas1, Aldh16a1, Aldh1l2, Aldh5a1, Aldh7a1, Aldh9a1, Alg1, Alg8, Alkbh6, Alpl, Amdhd2, Anapc10, Angpt2, Ankrd13a, Ankrd40, Ano1, Ano10, Anp32b, Anxa1, Ap1s1, Ap1s2, Ap2a1, Ap3b1, Ap3b2, Ap3d1, Ap3s1, Apeh, Apex1, Api5, Apobec3, Apold1, Apoo, Aqp1, Aqp11, Aqp5, Aqr, Areg, Arfrp1, Arhgap25, Arhgef37, Arhgef7, Arid3a, Arl4a, Arl6ip1, Arpc1b, Arpc2, Arpc3, Arpc5l, Arsb, Asf1b, Aspn, Atic, Atp11a, Atp1a1, Atp1b3, Atp2a2, Atp2b2, Atp5f1a, Atp5f1c, Atp5f1e, Atp5me, Atp5mc1, Atp5mc3, Atp5mf, Atp5mg, Atp5mk, Atp5pb, Atp5pd, Atp5pf, Atp5po, Atp6ap2, Atp6v0b, Atp6v0e1, Atp6v1e1, Atp6v1h, Atpaf2, Atxn10, Aurkaip1, Azi2, Azin1, B3gnt2, B4galnt1, Banf2, Bard1, Batf3, Bcap29, Bckdhb, Bcl6b, Bcr, Best4, Bet1, Bicd2, Birc5, Bnip2, Bola3, Bri3bp, Brip1, Brix1, Brms1l, Bst1, Btbd10, Btd, Btg3, Bub1b (PMID 30047161)
- Bub3, Bud31, Bzw1, C1qa, C1qb, C1qbp, C1qtnf3, C1qtnf5, C2cd2, C2cd5, Calm1, Calm2, Calr, Capg, Capn7, Capza1, Capza2, Capzb, Casp3, Cav1, Cbr1, Cbx5, Cbx8, Ccdc25, Ccdc6, Ccnd1, Ccnd3, Ccne1, Ccny, Ccnyl1, Cct8, Cd151, Cd276, Cd3g, Cd68, Cd81, Cd82, Cd93, Cdc20, Cdc37l1, Cdc42, Cdc42bpb, Cdc42ep1, Cdc6, Cdca2, Cdca3, Cdh16, Cdk2ap1, Cdk2ap2, Cdkn2b, Cdr2, Celsr1, Cenpa, Cenpl, Cenpm, Cenpn, Cenpq, Cenpu, Cep55, Cep72, Cerk, Cetn2, Cfl1, Cfp, Chaf1a, Chaf1b, Chchd2, Chd1l, Chek1, Chid1, Chpf, Chst1, Chst14, Chst2, Chsy1, Chtf18, Cib1, Cilp, Cimap1c, Cinp, Cisd2, Ckap2l, Ckap4, Cklf, Ckmt1, Cks2, Clcn4, Clec10a, Clec11a, Clec14a, Clec1b, Cln8, Clpb, Cltc, Cmtr1, Cndp2, Cnih4, Cnn2, Col11a1, Col12a1, Col16a1, Col18a1, Col4a2, Col5a3, Col6a2, Commd1, Commd10, Commd2, Commd3, Commd7, Commd8, Copa, Copb2, Copg1, Cops3, Cops5, Coq10b, Coq3, Coq7, Coro1c, Coro2b, Coro7, Cox16, Cox17, Cox5b, Cox6a1, Cox6b2, Cox7a2, Cox7b, Cox8a, Cpox, Cpsf2, Crb3, Creb3l2, Crem, Crip1, Crlf1, Crlf2, Cry1, Crym, Cse1l, Csn1s1, Csnk1d, Csnk1e, Cspg4, Ctbp1, Ctbs, Cthrc1, Ctla2a, Ctnnb1 (PMID 30047161)
- Ctps1, Ctsh, Cttn, Cttnbp2nl, Cuedc2, Cux2, Cxcl16, Cxcr4, Cyb561, Cyc1, Cyp20a1, Cyp51, Ccn1, Dab2, Dab2ip, Dad1, Dagla, Dbn1, Dbnl, Dcaf13, Dchs1, Dclk3, Dctd, Dctn5, Dcun1d5, Dda1, Ddx21, Ddx39a, Ddx54, Decr1, Dennd2d, Depdc1, Dera, Dhfr, Dhodh, Dhps, Dlg5, Dll1, Dll4, Dlst, Dlx5, Dnajb11, Dnajc16, Dnajc19, Dnajc5, Dnajc8, Dnph1, Doc2a, Doc2b, Dok4, Dot1l, Dph1, Dph3, Dph6, Dpy30, Dram1, Dscc1, Dstn, Dtx2, Dtymk, Dusp16, Dusp2, Dusp3, Dusp6, Dync1i1, Dync1li2, Dynll1, Dysf, E2f1, E2f3, Eaf1, Ece1, Ecsit, Edf1, Ednra, Ednrb, Efhd2, Egflam, Egr4, Ehd4, Eid2, Eif2b2, Eif2b3, Eif2s1, Eif2s2, Eif4a1, Eif4a3, Eif4e, Eif4e2, Eif4g2, Eif5a, Elavl1, Elf3, Elf5, Eln, Elovl2, Elp5, Eme2, Emid1, Emp1, Eng, Eno1, Entpd3, Entpd5, Epb41l2, Epn3, Eral1, Erap1, Erbb2, Ercc3, Erh, Erlin1, Erp29, Erp44, Esam, Espl1, Esrra, Etf1, Etv3, Eva1a, Exoc3l4, Ext1, F2r, F2rl1, Fabp5, Fads1, Faf2, Fam110a, Fam120b, Fam124a, Niban1, Gask1b, Fam20b, Fam72a, Sack1d, Fam91a1, Ciao2b, Fanca, Fanci, Fastkd1, Fat1, Fbn1, Fbn2, Fbxl15, Fbxo42, Fcer1g, Fcgr1a, Fcgr3a, Fdps, Fdx1 (PMID 30047161)
- Fen1, Fermt2, Fgf5, Fhl2, Fhod1, Filip1, Filip1l, Fkbp1a, Flt1, Focad, Foxd4, Foxf1, Foxi2, Foxk2, Fpgs, Fstl1, Ftsj3, Fuca1, Fuca2, Furin, Fxyd2, Fxyd5, Fyn, Fzd1, Gale, Galk1, Galk2, Gamt, Gars1, Gas7, Gatad1, Gatad2a, Gatm, Gba1, Gbp2, Gclc, Gcn1, Gcnt2, Gcnt3, Gcsh, Gdi1, Gemin4, Gemin6, Gemin7l1, Gfm1, Gfra3, Ginm1, Gins4, Git1, Gja5, Gjb2, Gjc1, Gjc2, Glb1, Glg1, Glis1, Glod5, Glrx, Glrx2, Glrx3, Gltp, Glud1, Gmcl1, Gmfb, Gmfg, Gmnn, Gmppb, Gnai2, Gnai3, Gnat1, Gnb1, Gng10, Gng7, Gng8, Gorasp2, Gp1bb, Gp9, Gpatch11, Gpihbp1, Gpn1, Gpr176, Gpr4, Gpsm2, Gpx1, Gpx7, Gramd1b, Grem1, Grhl1, Grhpr, Grn, Haspin, Gtf2b, Guca1a, Gucy1a1, Gucy1b2, Gzma, H2az1, H2bc14, H3c1, H4c1, Hat1, Haus4, Hbz, Hccs, Hdac1, Hdac3, Hdac6, Hdgfl2, Hdgfl3, Hells, Heph, Hes7, Heyl, Higd1b, Hint1, Hip1, Hist1h4a, H2ac21, Hk1, Hlx, Hmgb1, Hmgcl, Hmgcr, Hmgcs1, Hmx1, Jpt1, Jpt2, Hnrnpab, Hnrnpf, Hpdl, Hprt1, Hps1, Hras, Hsd11b2, Hspa12b, Hspa4, Hspa9, Hspbp1, Hspd1, Hspe1, Htatip2, Htra1, Hyal2, Icam2, Id1, Idh2, Ier2, Ier3, Ifi30, Ifit2 (PMID 30047161)
